One subsystem of Salb-GEM, a genome-scale metabolic model of Streptomyces albus J1074: 2 reactions and 2 genes.
The model file names no subsystems; reactions are grouped by the subsystem or pathway that their identifiers have in BiGG, VMH, KEGG or MetaCyc, so a group may be only a fragment of its pathway.

1. biotin-[acetyl-CoA-carboxylase] ligase, EC 6.3.4.15
   ATP + Biotin + H+ -> Biotinyl-5'-AMP + Diphosphate  (cytoplasm)
   Genes: XNR_3713 or XNR_4025
   Note: Included by getModelFromHomology

2. biotin-[acetyl-CoA carboxylase] synthetase, EC 6.3.4.15
   Apo-[carboxylase] + Biotinyl-5'-AMP -> AMP + Holo-[carboxylase] + H+  (cytoplasm)
   Genes: XNR_4025
   Note: Included by getModelFromHomology

Subsystem: Biotin metabolism